Organism: Homo sapiens

Regulation collected from pathway and interaction resources:
MYC (Myc proto-oncogene protein) regulates transcription of [this gene product] [ENCODE-proximal, HTRIdb; PMID 18414489]

Intercellular roles and location: intracellular

Target: MRPS23
Identifier: Q9Y3D9
Protein name: Small ribosomal subunit protein mS23